Signaling by gamma-MSH mediated by MC5R receptor via G-alpha-s (activatory)_Exocrine gland function (Human)
GO-CAM causal activity model. Organism: Homo sapiens.

Activities in causal order:
1. receptor ligand activity, enabled by POMC [direct assay: PMID 8396929]
   input: MC5R [PMID 8396929]
   occurs in: extracellular region [PMID 8396929]
   part of: adenylate cyclase-activating G protein-coupled receptor signaling pathway (part of positive regulation of exocytosis) [GO_REF:0000024]
   directly positively regulates (+) step 2 (MC5R melanocyte-stimulating hormone receptor activity) [direct assay: PMID 8463333]
2. melanocyte-stimulating hormone receptor activity, enabled by MC5R [direct assay: PMID 37524700]
   input: GNAS [PMID 37524700]
   occurs in: plasma membrane [PMID 37524700]
   part of: adenylate cyclase-activating G protein-coupled receptor signaling pathway (part of positive regulation of exocytosis (part of temperature homeostasis)) [PMID 37524700]
   directly positively regulates (+) step 3 (GNAS G protein activity) [direct assay: PMID 8463333]
3. G protein activity, enabled by GNAS [direct assay: PMID 17110384]
   occurs in: cytoplasmic side of plasma membrane [PMID 12135370]
   part of: adenylate cyclase-activating G protein-coupled receptor signaling pathway [PMID 17110384]
   directly positively regulates (+) step 4 (ADCY6 adenylate cyclase activity) [direct assay: PMID 17110384]
4. adenylate cyclase activity, enabled by ADCY6 [direct assay: PMID 17916776, PMID 23842570]
   output: 3',5'-cyclic AMP [PMID 17916776, PMID 23842570]
   part of: adenylate cyclase-activating G protein-coupled receptor signaling pathway [PMID 17110384]

Gene products: ADCY6, GNAS, MC5R, POMC